Signed pathway graph from BioCarta. Organism: Homo sapiens.

- G-alpha-s/GTP is a complex of G-protein receptor/G-gamma/G-beta/G-alpha-S/GDP, Ligand
- G-alpha-s/GTP activates or gives rise to (+) G-alpha-s/GDP; ADCY1
- ADCY1 activates or gives rise to (+) cAMP
- G-protein receptor/G-gamma/G-beta/Ligand is a complex of G-protein receptor/G-gamma/G-beta/G-alpha-S/GDP, Ligand
- ATP activates or gives rise to (+) cAMP
- cAMP activates or gives rise to (+) PKA

Genes (1): ADCY1

Pathway: activation of camp-dependent protein kinase pka